RHEA:20780: guanylate kinase (part 1 of 2)

Enzyme classification: EC 2.7.4.8, guanylate kinase
Equation: GMP + ATP = GDP + ADP
Left side:
- GMP [guanosine 5'-monophosphate(2−)]: CHEBI:58115; formula C10H12N5O8P, charge -2; SMILES Nc1nc2c(ncn2[C@@H]2O[C@H](COP(=O)([O-])[O-])[C@@H](O)[C@H]2O)c(=O)[nH]1
- ATP [ATP(4−)]: CHEBI:30616; formula C10H12N5O13P3, charge -4; SMILES Nc1ncnc2c1ncn2[C@@H]1O[C@H](COP(=O)([O-])OP(=O)([O-])OP(=O)([O-])[O-])[C@@H](O)[C@H]1O
Right side:
- GDP [GDP(3−)]: CHEBI:58189; formula C10H12N5O11P2, charge -3; SMILES Nc1nc2c(ncn2[C@@H]2O[C@H](COP(=O)([O-])OP(=O)([O-])[O-])[C@@H](O)[C@H]2O)c(=O)[nH]1
- ADP [ADP(3−)]: CHEBI:456216; formula C10H12N5O10P2, charge -3; SMILES Nc1ncnc2c1ncn2[C@@H]1O[C@H](COP(=O)([O-])OP(=O)([O-])[O-])[C@@H](O)[C@H]1O
Reaction SMILES (left to right): NC1=NC2=C(N=CN2[C@@H]2O[C@H](COP(=O)([O-])[O-])[C@@H](O)[C@H]2O)C(=O)N1.NC1=NC=NC2=C1N=CN2[C@@H]1O[C@H](COP(=O)([O-])OP(=O)([O-])OP(=O)([O-])[O-])[C@@H](O)[C@H]1O>>NC1=NC2=C(N=CN2[C@@H]2O[C@H](COP(=O)([O-])OP(=O)([O-])[O-])[C@@H](O)[C@H]2O)C(=O)N1.NC1=NC=NC2=C1N=CN2[C@@H]1O[C@H](COP(=O)([O-])OP(=O)([O-])[O-])[C@@H](O)[C@H]1O
Status: approved, chemically balanced.
Gene Ontology function: GO:0004385 GMP kinase activity
Cross-references: Reactome R-HSA-73788.7; Reactome R-HSA-110133.7; EcoCyc GUANYL-KIN-RXN; MetaCyc GUANYL-KIN-RXN; KEGG R00332
Specific form of: a ribonucleoside 5'-phosphate + ATP = a ribonucleoside 5'-diphosphate + ADP (RHEA:24036)

Enzymes curated in Swiss-Prot (338 proteins, 335 organisms):
- Arabidopsis thaliana (Mouse-ear cress): GK-1, Guanylate kinase 1 (P93757; experimental; PMID:10632732); GK3, Guanylate kinase 3, chloroplastic (Q94JM2); GK-2, Guanylate kinase 2 (Q9M682)
- Bos taurus (Bovine): GUK1, Guanylate kinase (P46195; experimental; PMID:29515371, PMID:7911663, PMID:8243671)
- Escherichia coli (strain K12): gmk, Guanylate kinase (P60546; physiological direction left-to-right; experimental; PMID:8390989)
- Homo sapiens (Human): GUK1, Guanylate kinase (Q16774; experimental; PMID:31201273)
- Mus musculus (Mouse): Guk1, Guanylate kinase (Q64520; experimental; PMID:8663313)
- Oryza sativa subsp. japonica (Rice): V2, Guanylate kinase 2, chloroplastic/mitochondrial (Q10M74; experimental; PMID:17727616); GK1, Guanylate kinase 1 (Q2QPW1)
- Saccharomyces cerevisiae (strain ATCC 204508 / S288c) (Baker's yeast): GUK1, Guanylate kinase (P15454; physiological direction left-to-right; experimental; PMID:1334480)
- Sus scrofa (Pig): GUK1, Guanylate kinase (P31006; experimental; PMID:29515371)
- Acinetobacter baylyi (strain ATCC 33305 / BD413 / ADP1): gmk, Guanylate kinase (Q6F7H0; by sequence model)
- Agrobacterium fabrum (strain C58 / ATCC 33970) (Agrobacterium tumefaciens (strain C58)): gmk, Guanylate kinase (Q8UGD7; by sequence model)
- Albidiferax ferrireducens (strain ATCC BAA-621 / DSM 15236 / T118) (Rhodoferax ferrireducens): gmk, Guanylate kinase (Q21TP7; by sequence model)
- Alcanivorax borkumensis (strain ATCC 700651 / DSM 11573 / NCIMB 13689 / SK2): gmk, Guanylate kinase (Q0VT94; by sequence model)
- Aliivibrio fischeri (strain ATCC 700601 / ES114) (Vibrio fischeri): gmk, Guanylate kinase (Q5E8P5; by sequence model)
- Alkalilimnicola ehrlichii (strain ATCC BAA-1101 / DSM 17681 / MLHE-1): gmk, Guanylate kinase (Q0A5V3; by sequence model)
- Anaeromyxobacter dehalogenans (strain 2CP-C): gmk, Guanylate kinase (Q2IL45; by sequence model)
- Anaplasma phagocytophilum (strain HZ): gmk, Guanylate kinase (Q2GLF7; by sequence model)
- Aromatoleum aromaticum (strain DSM 19018 / LMG 30748 / EbN1) (Azoarcus sp. (strain EbN1)): gmk, Guanylate kinase (Q5P3M0; by sequence model)
- Aster yellows witches'-broom phytoplasma (strain AYWB): gmk, Guanylate kinase (Q2NIH1; by sequence model)
- Bacillus anthracis: gmk, Guanylate kinase (Q81WG7; by sequence model)
- Bacillus cereus (strain ATCC 10987 / NRS 248): gmk, Guanylate kinase (Q732K0; by sequence model)
- Bacillus cereus (strain ATCC 14579 / DSM 31 / CCUG 7414 / JCM 2152 / NBRC 15305 / NCIMB 9373 / NCTC 2599 / NRRL B-3711): gmk, Guanylate kinase (Q819T6; by sequence model)
- Bacillus cereus (strain ZK / E33L): gmk, Guanylate kinase (Q636F5; by sequence model)
- Bacillus licheniformis (strain ATCC 14580 / DSM 13 / JCM 2505 / CCUG 7422 / NBRC 12200 / NCIMB 9375 / NCTC 10341 / NRRL NRS-1264 / Gibson 46): gmk, Guanylate kinase (Q65JT0; by sequence model)
- Bacillus subtilis (strain 168): gmk, Guanylate kinase (O34328)
- Bacillus thuringiensis subsp. konkukian (strain 97-27): gmk, Guanylate kinase (Q6HEU4; by sequence model)
- Bacteroides fragilis (strain ATCC 25285 / DSM 2151 / CCUG 4856 / JCM 11019 / LMG 10263 / NCTC 9343 / Onslow / VPI 2553 / EN-2): gmk, Guanylate kinase (Q5L9N9; by sequence model)
- Bacteroides fragilis (strain YCH46): gmk, Guanylate kinase (Q64PY1; by sequence model)
- Bacteroides thetaiotaomicron (strain ATCC 29148 / DSM 2079 / JCM 5827 / CCUG 10774 / NCTC 10582 / VPI-5482 / E50): gmk, Guanylate kinase (Q8A677; by sequence model)
- Bartonella henselae (strain ATCC 49882 / DSM 28221 / CCUG 30454 / Houston 1) (Rochalimaea henselae): gmk, Guanylate kinase (Q6G439; by sequence model)
- Bartonella quintana (strain Toulouse) (Rochalimaea quintana): gmk, Guanylate kinase (Q6G053; by sequence model)
- Baumannia cicadellinicola subsp. Homalodisca coagulata: gmk, Guanylate kinase (Q1LTY3; by sequence model)
- Bdellovibrio bacteriovorus (strain ATCC 15356 / DSM 50701 / NCIMB 9529 / HD100): gmk, Guanylate kinase (P60549; by sequence model)
- Bifidobacterium longum (strain NCC 2705): gmk, Guanylate kinase (Q8G813; by sequence model)
- Blochmanniella floridana: gmk, Guanylate kinase (Q7VRJ7; by sequence model)
- Blochmanniella pennsylvanica (strain BPEN): gmk, Guanylate kinase (Q491W5; by sequence model)
- Bordetella avium (strain 197N): gmk, Guanylate kinase (Q2L090; by sequence model)
- Bordetella bronchiseptica (strain ATCC BAA-588 / NCTC 13252 / RB50) (Alcaligenes bronchisepticus): gmk, Guanylate kinase (Q7WI80; by sequence model)
- Bordetella parapertussis (strain 12822 / ATCC BAA-587 / NCTC 13253): gmk, Guanylate kinase (Q7W6B2; by sequence model)
- Bordetella pertussis (strain Tohama I / ATCC BAA-589 / NCTC 13251): gmk, Guanylate kinase (Q7VXZ3; by sequence model)
- Bradyrhizobium diazoefficiens (strain JCM 10833 / BCRC 13528 / IAM 13628 / NBRC 14792 / USDA 110): gmk, Guanylate kinase (Q89MV4; by sequence model)
- Brucella abortus (strain 2308): gmk, Guanylate kinase (Q2YMJ2; by sequence model)
- Brucella abortus biovar 1 (strain 9-941): gmk, Guanylate kinase (Q57EQ3; by sequence model)
- Brucella melitensis biotype 1 (strain ATCC 23456 / CCUG 17765 / NCTC 10094 / 16M): gmk, Guanylate kinase (P65217; by sequence model)
- Brucella suis biovar 1 (strain 1330): gmk, Guanylate kinase (P65218; by sequence model)
- Buchnera aphidicola subsp. Acyrthosiphon pisum (strain APS) (Acyrthosiphon pisum symbiotic bacterium): gmk, Guanylate kinase (P57509)
- Buchnera aphidicola subsp. Baizongia pistaciae (strain Bp): gmk, Guanylate kinase (Q89AC8; by sequence model)
- Buchnera aphidicola subsp. Schizaphis graminum (strain Sg): gmk, Guanylate kinase (Q8K9C7; by sequence model)
- Burkholderia lata (strain ATCC 17760 / DSM 23089 / LMG 22485 / NCIMB 9086 / R18194 / 383): gmk, Guanylate kinase (Q39IL2; by sequence model)
- Burkholderia mallei (strain ATCC 23344): gmk, Guanylate kinase (Q62I00; by sequence model)
- Burkholderia orbicola (strain AU 1054): gmk, Guanylate kinase (Q1BY73; by sequence model)
- Burkholderia pseudomallei (strain 1710b): gmk, Guanylate kinase (Q3JPS9; by sequence model)
- Burkholderia pseudomallei (strain K96243): gmk, Guanylate kinase (Q63RV7; by sequence model)
- Burkholderia thailandensis (strain ATCC 700388 / DSM 13276 / CCUG 48851 / CIP 106301 / E264): gmk, Guanylate kinase (Q2SY72; by sequence model)
- Caldanaerobacter subterraneus subsp. tengcongensis (strain DSM 15242 / JCM 11007 / NBRC 100824 / MB4) (Thermoanaerobacter tengcongensis): gmk, Guanylate kinase (Q8R9S6; by sequence model)
- Campylobacter jejuni (strain RM1221): gmk, Guanylate kinase (Q5HTT7; by sequence model)
- Campylobacter jejuni subsp. jejuni serotype O:2 (strain ATCC 700819 / NCTC 11168): gmk, Guanylate kinase (Q9PNB8)
- Carboxydothermus hydrogenoformans (strain ATCC BAA-161 / DSM 6008 / Z-2901): gmk, Guanylate kinase (Q3AC14; by sequence model)
- Caulobacter vibrioides (strain ATCC 19089 / CIP 103742 / CB 15) (Caulobacter crescentus): gmk, Guanylate kinase (Q9A7N9)
- Cereibacter sphaeroides (strain ATCC 17023 / DSM 158 / JCM 6121 / CCUG 31486 / LMG 2827 / NBRC 12203 / NCIMB 8253 / ATH 2.4.1.) (Rhodobacter sphaeroides): gmk, Guanylate kinase (Q3J2A5; by sequence model)
- Chelativorans sp. (strain BNC1): gmk, Guanylate kinase (Q11HG8; by sequence model)
- Chlamydia abortus (strain DSM 27085 / S26/3) (Chlamydophila abortus): gmk, Guanylate kinase (Q5L5M1; by sequence model)
- Chlamydia caviae (strain ATCC VR-813 / DSM 19441 / 03DC25 / GPIC) (Chlamydophila caviae): gmk, Guanylate kinase (Q822M8; by sequence model)
- Chlamydia felis (strain Fe/C-56) (Chlamydophila felis): gmk, Guanylate kinase (Q255A8; by sequence model)
- Chlamydia muridarum (strain MoPn / Nigg): gmk, Guanylate kinase (Q9PL09)
- Chlamydia pneumoniae (Chlamydophila pneumoniae): gmk, Guanylate kinase (Q9Z961)
- Chlamydia trachomatis serovar A (strain ATCC VR-571B / DSM 19440 / HAR-13): gmk, Guanylate kinase (Q3KMZ2; by sequence model)
- Chlamydia trachomatis serovar D (strain ATCC VR-885 / DSM 19411 / UW-3/Cx): gmk, Guanylate kinase (O84033)
- Chlorobaculum tepidum (strain ATCC 49652 / DSM 12025 / NBRC 103806 / TLS) (Chlorobium tepidum): gmk, Guanylate kinase (Q8KFS5; by sequence model)
- Chlorobium chlorochromatii (strain CaD3): gmk, Guanylate kinase (Q3AQL3; by sequence model)
- Chlorobium luteolum (strain DSM 273 / BCRC 81028 / 2530) (Pelodictyon luteolum): gmk, Guanylate kinase (Q3B204; by sequence model)
- Chromobacterium violaceum (strain ATCC 12472 / DSM 30191 / JCM 1249 / CCUG 213 / NBRC 12614 / NCIMB 9131 / NCTC 9757 / MK): gmk, Guanylate kinase (Q7NRL1; by sequence model)
- Chromohalobacter israelensis (strain ATCC BAA-138 / DSM 3043 / CIP 106854 / NCIMB 13768 / 1H11) (Chromohalobacter salexigens): gmk, Guanylate kinase (Q1QSI1; by sequence model)
- Clostridioides difficile (strain 630) (Peptoclostridium difficile): gmk, Guanylate kinase (Q182S8; by sequence model)
- Clostridium acetobutylicum (strain ATCC 824 / DSM 792 / JCM 1419 / IAM 19013 / LMG 5710 / NBRC 13948 / NRRL B-527 / VKM B-1787 / 2291 / W): gmk, Guanylate kinase (Q97ID0; by sequence model)
- Clostridium perfringens (strain 13 / Type A): gmk, Guanylate kinase (Q8XJK8)
- Clostridium perfringens (strain ATCC 13124 / DSM 756 / JCM 1290 / NCIMB 6125 / NCTC 8237 / Type A): gmk, Guanylate kinase (Q0TPK6; by sequence model)
- Clostridium perfringens (strain SM101 / Type A): gmk, Guanylate kinase (Q0SS73; by sequence model)
- Clostridium tetani (strain Massachusetts / E88): gmk, Guanylate kinase (Q895Q5; by sequence model)
- Colwellia psychrerythraea (strain 34H / ATCC BAA-681) (Vibrio psychroerythus): gmk, Guanylate kinase (Q47UB3; by sequence model)
- Corynebacterium diphtheriae (strain ATCC 700971 / NCTC 13129 / Biotype gravis): gmk, Guanylate kinase (P60550; by sequence model)
- Corynebacterium efficiens (strain DSM 44549 / YS-314 / AJ 12310 / JCM 11189 / NBRC 100395): gmk, Guanylate kinase (Q8FT45; by sequence model)
- Corynebacterium glutamicum (strain ATCC 13032 / DSM 20300 / JCM 1318 / BCRC 11384 / CCUG 27702 / LMG 3730 / NBRC 12168 / NCIMB 10025 / NRRL B-2784 / 534): gmk, Guanylate kinase (Q8NQ42; by sequence model)
- Corynebacterium jeikeium (strain K411): gmk, Guanylate kinase (Q4JVH4; by sequence model)
- Coxiella burnetii (strain RSA 493 / Nine Mile phase I): gmk, Guanylate kinase (Q83EL7; by sequence model)
- Cupriavidus metallidurans (strain ATCC 43123 / DSM 2839 / NBRC 102507 / CH34) (Ralstonia metallidurans): gmk, Guanylate kinase (Q1LQ34; by sequence model)
- Cupriavidus pinatubonensis (strain JMP 134 / LMG 1197) (Cupriavidus necator (strain JMP 134)): gmk, Guanylate kinase (Q46YE8; by sequence model)
- Cutibacterium acnes (strain DSM 16379 / KPA171202) (Propionibacterium acnes): gmk, Guanylate kinase (Q6A8H6; by sequence model)
- Cytophaga hutchinsonii (strain ATCC 33406 / DSM 1761 / CIP 103989 / NBRC 15051 / NCIMB 9469 / D465): gmk, Guanylate kinase (Q11XI0; by sequence model)
- Dechloromonas aromatica (strain RCB): gmk, Guanylate kinase (Q479A8; by sequence model)
- Dehalococcoides mccartyi (strain ATCC BAA-2266 / KCTC 15142 / 195) (Dehalococcoides ethenogenes (strain 195)): gmk, Guanylate kinase (Q3ZAF9; by sequence model)
- Dehalococcoides mccartyi (strain CBDB1): gmk, Guanylate kinase (Q3ZWD8; by sequence model)
- Deinococcus geothermalis (strain DSM 11300 / CIP 105573 / AG-3a): gmk, Guanylate kinase (Q1IW06; by sequence model)
- Deinococcus radiodurans (strain ATCC 13939 / DSM 20539 / JCM 16871 / CCUG 27074 / LMG 4051 / NBRC 15346 / NCIMB 9279 / VKM B-1422 / R1): gmk, Guanylate kinase (Q9RS38)
- Desulfitobacterium hafniense (strain Y51): gmk, Guanylate kinase (Q24TX4; by sequence model)
- Desulfotalea psychrophila (strain LSv54 / DSM 12343): gmk, Guanylate kinase (Q6AJ91; by sequence model)
- Dictyostelium discoideum (Social amoeba): guk1, Guanylate kinase (Q54XF2)
- Ehrlichia canis (strain Jake): gmk, Guanylate kinase (Q3YRE2; by sequence model)
- Ehrlichia chaffeensis (strain ATCC CRL-10679 / Arkansas): gmk, Guanylate kinase (Q2GHE0; by sequence model)
- Ehrlichia ruminantium (strain Gardel): gmk, Guanylate kinase (Q5FFZ9; by sequence model)
- Ehrlichia ruminantium (strain Welgevonden): gmk, Guanylate kinase (Q5HAK7; by sequence model)
- Ehrlichia sennetsu (strain ATCC VR-367 / Miyayama) (Neorickettsia sennetsu): gmk, Guanylate kinase (Q2GD44; by sequence model)
- Enterococcus faecalis (strain ATCC 700802 / V583): gmk, Guanylate kinase (Q82ZD5; by sequence model)
- Escherichia coli (strain UTI89 / UPEC): gmk, Guanylate kinase (Q1R4U3; by sequence model)
- Escherichia coli O157:H7: gmk, Guanylate kinase (Q8XD88; by sequence model)
- Escherichia coli O6:H1 (strain CFT073 / ATCC 700928 / UPEC): gmk, Guanylate kinase (P60547)
- Escherichia coli O6:K15:H31 (strain 536 / UPEC): gmk, Guanylate kinase (Q0TBG1; by sequence model)
- Francisella tularensis subsp. holarctica (strain LVS): gmk, Guanylate kinase (Q2A2K6; by sequence model)
- Francisella tularensis subsp. holarctica (strain OSU18): gmk, Guanylate kinase (Q0BL54; by sequence model)
- Francisella tularensis subsp. tularensis (strain FSC 198): gmk, Guanylate kinase (Q14GD9; by sequence model)
- Francisella tularensis subsp. tularensis (strain SCHU S4 / Schu 4): gmk, Guanylate kinase (Q5NEY6; by sequence model)
- Frankia casuarinae (strain DSM 45818 / CECT 9043 / HFP020203 / CcI3): gmk, Guanylate kinase (Q2J840; by sequence model)
- Fusobacterium nucleatum subsp. nucleatum (strain ATCC 25586 / DSM 15643 / BCRC 10681 / CIP 101130 / JCM 8532 / KCTC 2640 / LMG 13131 / VPI 4355): gmk, Guanylate kinase (Q8RHI9; by sequence model)
- Geobacillus kaustophilus (strain HTA426): gmk, Guanylate kinase (Q5L0S8; by sequence model)
- Geobacter metallireducens (strain ATCC 53774 / DSM 7210 / GS-15): gmk, Guanylate kinase (Q39T72; by sequence model)
- Geobacter sulfurreducens (strain ATCC 51573 / DSM 12127 / PCA): gmk, Guanylate kinase (P60551; by sequence model)
- Gloeobacter violaceus (strain ATCC 29082 / PCC 7421): gmk, Guanylate kinase (Q7NK59; by sequence model)
- Gluconobacter oxydans (strain 621H) (Gluconobacter suboxydans): gmk, Guanylate kinase (Q5FS85; by sequence model)
- Granulibacter bethesdensis (strain ATCC BAA-1260 / CGDNIH1): gmk, Guanylate kinase (Q0BPZ9; by sequence model)
- Haemophilus ducreyi (strain 35000HP / ATCC 700724): gmk, Guanylate kinase (Q7VKP3; by sequence model)
- Haemophilus influenzae (strain 86-028NP): gmk, Guanylate kinase (Q4QJK3; by sequence model)
- Haemophilus influenzae (strain ATCC 51907 / DSM 11121 / KW20 / Rd): gmk, Guanylate kinase (P44310)
- Hahella chejuensis (strain KCTC 2396): gmk, Guanylate kinase (Q2S8R2; by sequence model)
- Halalkalibacterium halodurans (strain ATCC BAA-125 / DSM 18197 / FERM 7344 / JCM 9153 / C-125) (Bacillus halodurans): gmk, Guanylate kinase (Q9K9Y2)
- Helicobacter hepaticus (strain ATCC 51449 / 3B1): gmk, Guanylate kinase (Q7VIA1; by sequence model)
- Helicobacter pylori (strain ATCC 700392 / 26695) (Campylobacter pylori): gmk, Guanylate kinase (P56103)
- Helicobacter pylori (strain HPAG1): gmk, Guanylate kinase (Q1CUI1; by sequence model)
- Helicobacter pylori (strain J99 / ATCC 700824) (Campylobacter pylori J99): gmk, Guanylate kinase (Q9ZMB7)
- Histophilus somni (strain 129Pt) (Haemophilus somnus): gmk, Guanylate kinase (Q0I5L8; by sequence model)
- Hydrogenovibrio crunogenus (strain DSM 25203 / XCL-2) (Thiomicrospira crunogena): gmk, Guanylate kinase (Q31DP7; by sequence model)
- Hyphomonas neptunium (strain ATCC 15444): gmk, Guanylate kinase (Q0C093; by sequence model)
- Idiomarina loihiensis (strain ATCC BAA-735 / DSM 15497 / L2-TR): gmk, Guanylate kinase (Q5QYH9; by sequence model)
- Jannaschia sp. (strain CCS1): gmk, Guanylate kinase (Q28PK5; by sequence model)
- Koribacter versatilis (strain Ellin345): gmk, Guanylate kinase (Q1IK22; by sequence model)
- Lactiplantibacillus plantarum (strain ATCC BAA-793 / NCIMB 8826 / WCFS1) (Lactobacillus plantarum): gmk, Guanylate kinase (Q88WL7; by sequence model)
- Lactobacillus acidophilus (strain ATCC 700396 / NCK56 / N2 / NCFM): gmk, Guanylate kinase (Q5FJH2; by sequence model)
- Lactobacillus delbrueckii subsp. bulgaricus (strain ATCC 11842 / DSM 20081 / BCRC 10696 / JCM 1002 / NBRC 13953 / NCIMB 11778 / NCTC 12712 / WDCM 00102 / Lb 14): gmk, Guanylate kinase (Q1G9H8; by sequence model)
- Lactobacillus johnsonii (strain CNCM I-12250 / La1 / NCC 533): gmk, Guanylate kinase (P60552; by sequence model)
- Lactococcus lactis subsp. lactis (strain IL1403) (Streptococcus lactis): gmk, Guanylate kinase (Q9CEE3)
- Latilactobacillus sakei subsp. sakei (strain 23K) (Lactobacillus sakei subsp. sakei): gmk, Guanylate kinase (Q38XU0; by sequence model)
- Lawsonia intracellularis (strain PHE/MN1-00): gmk, Guanylate kinase (Q1MRL0; by sequence model)
- Legionella pneumophila (strain Lens): gmk, Guanylate kinase (Q5WV30; by sequence model)
- Legionella pneumophila (strain Paris): gmk, Guanylate kinase (Q5X3P2; by sequence model)
- Legionella pneumophila subsp. pneumophila (strain Philadelphia 1 / ATCC 33152 / DSM 7513): gmk, Guanylate kinase (Q5ZTZ8; by sequence model)
- Leifsonia xyli subsp. xyli (strain CTCB07): gmk, Guanylate kinase (Q6AF82; by sequence model)
- Ligilactobacillus salivarius (strain UCC118) (Lactobacillus salivarius): gmk, Guanylate kinase (Q1WUB5; by sequence model)
- Listeria innocua serovar 6a (strain ATCC BAA-680 / CLIP 11262): gmk, Guanylate kinase (Q92AI1; by sequence model)
- Listeria monocytogenes serotype 4b (strain F2365): gmk, Guanylate kinase (Q71YI9; by sequence model)
- Listeria monocytogenes serovar 1/2a (strain ATCC BAA-679 / EGD-e): gmk, Guanylate kinase (Q8Y672; by sequence model)
- Malacoplasma penetrans (strain HF-2) (Mycoplasma penetrans): gmk, Guanylate kinase (Q8EVJ9; by sequence model)
- Mannheimia succiniciproducens (strain KCTC 0769BP / MBEL55E): gmk, Guanylate kinase (Q65RR5; by sequence model)
- Maricaulis maris (strain MCS10) (Caulobacter maris): gmk, Guanylate kinase (Q0AQC4; by sequence model)
- Mesomycoplasma hyopneumoniae (strain 232) (Mycoplasma hyopneumoniae): gmk, Guanylate kinase (Q601H3; by sequence model)
- Mesomycoplasma hyopneumoniae (strain 7448) (Mycoplasma hyopneumoniae): gmk, Guanylate kinase (Q4A8L2; by sequence model)
- Mesomycoplasma hyopneumoniae (strain J / ATCC 25934 / NCTC 10110) (Mycoplasma hyopneumoniae): gmk, Guanylate kinase (Q4AAI1; by sequence model)
- Mesoplasma florum (strain ATCC 33453 / NBRC 100688 / NCTC 11704 / L1) (Acholeplasma florum): gmk, Guanylate kinase (Q6F1S1)
- Mesorhizobium japonicum (strain LMG 29417 / CECT 9101 / MAFF 303099) (Mesorhizobium loti (strain MAFF 303099)): gmk, Guanylate kinase (Q984S9)
- Methylobacillus flagellatus (strain ATCC 51484 / DSM 6875 / VKM B-1610 / KT): gmk, Guanylate kinase (Q1GXB9; by sequence model)
- Methylococcus capsulatus (strain ATCC 33009 / NCIMB 11132 / Bath): gmk, Guanylate kinase (Q602T6; by sequence model)
- Mycobacterium bovis (strain ATCC BAA-935 / AF2122/97): gmk, Guanylate kinase (P0A5I5)
- Mycobacterium leprae (strain TN): gmk, Guanylate kinase (Q9CCQ7)
- Mycobacterium sp. (strain MCS): gmk, Guanylate kinase (Q1B9F6; by sequence model)
- Mycobacterium tuberculosis (strain ATCC 25618 / H37Rv): gmk, Guanylate kinase (P9WKE9)
- Mycobacterium tuberculosis (strain CDC 1551 / Oshkosh): gmk, Guanylate kinase (P9WKE8)
- Mycolicibacterium paratuberculosis (strain ATCC BAA-968 / K-10) (Mycobacterium paratuberculosis): gmk, Guanylate kinase (P60553; by sequence model)
